Organism: Methylorubrum extorquens (strain ATCC 14718 / DSM 1338 / JCM 2805 / NCIMB 9133 / AM1) (Methylobacterium extorquens)

Sub-pathway: formate from formaldehyde (H(4)MPT route)
Step 1 of 5: 5,6,7,8-tetrahydromethanopterin hydro-lyase, gene fae (MexAM1_META1p1766), UniProt Q9FA38, EC 4.2.1.147
  5,6,7,8-tetrahydromethanopterin + formaldehyde = 5,10-methylenetetrahydromethanopterin + H2O [RHEA:24678] PMID:11073907, PMID:15632161
  Regulation: Inhibited by the addition of an excess of H4F.
  Location: Cytoplasm
Step 2 of 5: Bifunctional protein MdtA, gene mtdA (MexAM1_META1p1728), UniProt P55818, EC 1.5.1.-, 1.5.1.5
  5,10-methylenetetrahydromethanopterin + NADP(+) = 5,10-methenyl-5,6,7,8-tetrahydromethanopterin + NADPH [RHEA:24682] PMID:9765566
  (6R)-5,10-methylene-5,6,7,8-tetrahydrofolate + NADP(+) = (6R)-5,10-methenyltetrahydrofolate + NADPH [RHEA:22812] PMID:8144463, PMID:9765566
  Location: Cytoplasm
  Evidence for the pathway: experimental (PMID:9765566)
Step 2 of 5: NAD(P)-dependent methylenetetrahydromethanopterin dehydrogenase, gene mtdB (MexAM1_META1p1761), UniProt O85012, EC 1.5.1.-
  5,10-methylenetetrahydromethanopterin + NAD(+) = 5,10-methenyl-5,6,7,8-tetrahydromethanopterin + NADH [RHEA:53384]
  5,10-methylenetetrahydromethanopterin + NADP(+) = 5,10-methenyl-5,6,7,8-tetrahydromethanopterin + NADPH [RHEA:24682]
  Location: Cytoplasm
  Function: Catalyzes the dehydrogenation of methylene-H(4)MPT.
Step 3 of 5: Methenyltetrahydromethanopterin cyclohydrolase, gene mch (MexAM1_META1p1763), UniProt O85014, EC 3.5.4.27
  5,10-methenyl-5,6,7,8-tetrahydromethanopterin + H2O = N(5)-formyl-5,6,7,8-tetrahydromethanopterin + H(+) [RHEA:19053]
  Location: Cytoplasm
Step 4 of 5: Formyltransferase/hydrolase complex subunit D, gene ffsA (MexAM1_META1p1756), UniProt Q49118, EC 2.3.1.101
  N-formylmethanofuran + 5,6,7,8-tetrahydromethanopterin + H(+) = N(5)-formyl-5,6,7,8-tetrahydromethanopterin + methanofuran [RHEA:18061] PMID:11532013, PMID:12123819
  Location: Cytoplasm
  Function: Involved in the transformation of 5-formyl tetrahydromethanopterin (5-formyl-H(4)MPT) to methanofuran (MFR) and formate via the intermediate formylmethanofuran (formyl-MFR). Catalyzes the transfer of a formyl group from 5-formyl-H(4)MPT to MFR to produce tetrahydromethanopterin (H(4)MPT) and formyl-MFR, which is then hydrolyzed to formate and MFR.
  Evidence for the pathway: by sequence model
Step 4 of 5: Formyltransferase/hydrolase complex Fhc subunit A, gene fhcA (MexAM1_META1p1757), UniProt C5B137, EC 3.5.1.-
  N-formylmethanofuran + H2O = methanofuran + formate [RHEA:24686]
  Cofactors: Zn(2+)
  Location: Cytoplasm
  Function: Involved in the transformation of 5-formyl tetrahydromethanopterin (5-formyl-H(4)MPT) to methanofuran (MFR) and formate via the formylmethanofuran (formyl-MFR). May be catalyze the hydrolysis of formylmethanofuran (formyl-MFR) to yield formate and MFR.
Step 4 of 5: Formyltransferase/hydrolase complex Fhc subunit B, gene fhcB (MexAM1_META1p1758), UniProt C5B138
  Location: Cytoplasm
  Function: Involved in the transformation of 5-formyl tetrahydromethanopterin (5-formyl-H(4)MPT) to methanofuran (MFR) and formate via the formylmethanofuran (formyl-MFR).
Step 4 of 5: Formyltransferase/hydrolase complex Fhc subunit C, gene fhcC (MexAM1_META1p1755), UniProt C5B135
  Location: Cytoplasm
  Function: Involved in the transformation of 5-formyl tetrahydromethanopterin (5-formyl-H(4)MPT) to methanofuran (MFR) and formate via the formylmethanofuran (formyl-MFR).

Pathway: formaldehyde degradation (one-carbon metabolism) in Methylorubrum extorquens (strain ATCC 14718 / DSM 1338 / JCM 2805 / NCIMB 9133 / AM1) (Methylobacterium extorquens).
